Pathway: L-ascorbate degradation
Organism: Salmonella paratyphi C (strain RKS4594)

Class: Cofactor degradation

Sub-pathway: D-xylulose 5-phosphate from L-ascorbate
Step 3 of 4: L-ribulose-5-phosphate 3-epimerase UlaE, gene ulaE (SPC_4534), UniProt C0Q6F4, EC 5.1.3.22
  L-ribulose 5-phosphate = L-xylulose 5-phosphate [RHEA:18497]
  Evidence for the pathway: by sequence model
Step 4 of 4: L-ribulose-5-phosphate 4-epimerase UlaF, gene ulaF (SPC_4535), UniProt C0Q6F5, EC 5.1.3.4
  L-ribulose 5-phosphate = D-xylulose 5-phosphate [RHEA:22368]
  Cofactors: Zn(2+)
  Function: Catalyzes the isomerization of L-ribulose 5-phosphate to D-xylulose 5-phosphate. Is involved in the anaerobic L-ascorbate utilization.
  Evidence for the pathway: by sequence model
